3-(2,4-dihydroxyphenyl)-4,7-dihydroxycoumarin (cpd23084) in ModelSEED biochemistry

formula C15H9O6, charge -1, mass 286.0; SMILES O=c1c(-c2ccc(O)cc2O)c(O)oc2cc([O-])ccc12; InChIKey OMPNPPLTJWPCEG-UHFFFAOYSA-M

MetaCyc CPD-11783

Formed in:
- H2O + 2'-Hydroxydaidzein <=> 3 H+ + 3-(2,4-dihydroxyphenyl)-4,7-dihydroxycoumarin (rxn32136)
Consumed in:
- 2 H+ + 3-(2,4-dihydroxyphenyl)-4,7-dihydroxycoumarin <=> H2O + Coumestrol (rxn31871)